LNC-LBCS (Homo sapiens): relations recorded in Comparative Toxicogenomics Database

LNC-LBCS is affected by gold molecular entity [PMID 34973136].